MNXR135397: reaction in the MetaNetX namespace

Reaction: 2,3-epoxyphylloquinone + Gla protein = Reduced Vitamin K + Gla protein precursor
Not balanced or not checked.
Compounds:
- 2,3-epoxyphylloquinone (MNXM1370934; chebi:15759), C31H46O3, charge 0, SMILES C/C(=C\CC12OC1(C)C(=O)C1=C(C=CC=C1)C2=O)CCC[C@H](C)CCC[C@H](C)CCCC(C)C
- Gla protein (MNXM728977; chebi:5366), C7H8N2O6*2, charge 0, SMILES [*]NC(=O)[C@H](CC(C(=O)O)C(=O)O)NC([*])=O
- Reduced Vitamin K (MNXM9084; chebi:8784), C11H9O2*, charge 0, SMILES [*]C1=C(C)C(O)=C2C=CC=CC2=C1O
- Gla protein precursor (MNXM92342; chebi:5367), C6H8N2O4*2, charge 0, SMILES [*]NC(=O)[C@H](CCC(=O)O)NC([*])=O
EC numbers: 6.4.-.-

The same reaction in each source database:
- ModelSEED rxn06863: Vitamin K1 oxide + Gla protein = Reduced Vitamin K + Gla protein precursor
